Possible Homo sapiens genes, matched automatically to the figure's text: CGAS, TRIM32, TRIM56, RNF26, RNF5

Caption: cGAS recognizes viral DNA in the cytoplasm and synthesizes cyclic GMP-AMP (cGAMP). cGAMP then activates STING on the ER, inducing downstream signaling for type-I IFN induction. STING is regulated by three types of polyubiquitination: K11-linked and K63-linked ubiquitination of K150 by RNF26 and TRIM56 or TRIM32, respectively, facilitating STING activation and type-I IFN gene expression. Besides K500, TRIM32 ubiquitinates three other residues in STING (K20, K224 and K236). Furthermore, K500 in STING is covalently modified by K48-linked ubiquitination mediated by RNF5. RNF5-induced STING ubiquitination leads to STING degradation.
Paper: Ubiquitination in the Antiviral Immune Response. Meredith E. Davis, et al. Virology. ;0:52-65. PMC4774549, Figure 4
Pathway figure: Ubiquitination in the Antiviral Immune Response
